MNXR146051: phosphoinositide 5-phosphatase

Reaction: a 1-phosphatidyl-1D-myo-inositol 4-phosphate (MNXM727358) + phosphate (MNXM9) = a 1-phosphatidyl-1D-myo-inositol 4,5-bisphosphate (MNXM732416) + H2O (WATER)
Mass and charge balanced.
EC numbers: 3.1.3.36 (phosphoinositide 5-phosphatase)

The same reaction in each source database:
- MetaCyc PHOSPHATIDYLINOSITOL-BISPHOSPHATASE-RXN: a 1-phosphatidyl-1D-myo-inositol 4,5-bisphosphate + H2O => a 1-phosphatidyl-1D-myo-inositol 4-phosphate + phosphate
